Pathway: L-valine biosynthesis
Organism: Gluconacetobacter diazotrophicus (strain ATCC 49037 / DSM 5601 / CCUG 37298 / CIP 103539 / LMG 7603 / PAl5)

Class: Amino-acid biosynthesis

Sub-pathway: L-valine from pyruvate
Step 2 of 4: Ketol-acid reductoisomerase (NADP(+)), gene ilvC (GDI0024), UniProt A9GZJ4, EC 1.1.1.86
  (2R)-2,3-dihydroxy-3-methylbutanoate + NADP(+) = (2S)-2-acetolactate + NADPH + H(+) [RHEA:22068]
  (2R,3R)-2,3-dihydroxy-3-methylpentanoate + NADP(+) = (S)-2-ethyl-2-hydroxy-3-oxobutanoate + NADPH + H(+) [RHEA:13493]
  Cofactors: Mg(2+)
  Function: Involved in the biosynthesis of branched-chain amino acids (BCAA). Catalyzes an alkyl-migration followed by a ketol-acid reduction of (S)-2-acetolactate (S2AL) to yield (R)-2,3-dihydroxy-isovalerate. In the isomerase reaction, S2AL is rearranged via a Mg-dependent methyl migration to produce 3-hydroxy-3-methyl-2-ketobutyrate (HMKB). In the reductase reaction, this 2-ketoacid undergoes a metal-dependent reduction by NADPH to yield (R)-2,3-dihydroxy-isovalerate.
  Evidence for the pathway: by sequence model
